Bungarotoxins
Rattus norvegicus, Comparative Toxicogenomics Database, MeSH D002038

Bungarotoxins results in increased expression of mRNA:
- Bdnf, Ngf (PMID 8478687)

Bungarotoxins binds to protein:
- Chrna1 (PMID 11800594)
- Chrna7 (PMID 21942635)

Bungarotoxins results in decreased activity of protein:
- Chrna7 (PMID 11600638)

Interactions in context:
- Bungarotoxins inhibits the reaction [Nicotine results in increased expression of ACTA2 protein] (PMID 34153408)
- Bungarotoxins inhibits the reaction [Nicotine results in increased expression of CHRNA4 protein] (PMID 34153408)
- Bungarotoxins binds to and results in decreased activity of CHRNA7 protein (PMID 15542623)
- Bungarotoxins inhibits the reaction [1,2-linoleoylphosphatidylcholine results in increased activity of CHRNA7 protein] (PMID 19100751)
- Bungarotoxins inhibits the reaction [Acetylcholine results in increased activity of CHRNA7 protein] (PMID 19448648)
- Bungarotoxins inhibits the reaction [Melitten results in increased activity of CHRNA7 protein] (PMID 19910175)
- CHRNA7 protein affects the susceptibility to Bungarotoxins (PMID 10856125)
- Bungarotoxins binds to [NACHRALPHA1 protein co-treated with NACHRALPHA2 protein co-treated with CHRNB2 protein] (PMID 19046356)
- Bungarotoxins binds to [NACHRALPHA2 protein co-treated with CHRNB2 protein] (PMID 19046356)
- Bungarotoxins binds to [NACHRALPHA3 protein co-treated with CHRNB2 protein] (PMID 10728888)
- Bungarotoxins inhibits the reaction [Acetylcholine results in increased activity of [NACHRALPHA1 protein co-treated with CHRNB2 protein]] (PMID 19046356)
- Bungarotoxins inhibits the reaction [Acetylcholine results in increased activity of [NACHRALPHA1 protein co-treated with NACHRALPHA2 protein co-treated with CHRNB2 protein]] (PMID 19046356)
- Bungarotoxins inhibits the reaction [Acetylcholine results in increased activity of [NACHRALPHA2 protein co-treated with CHRNB2 protein]] (PMID 19046356)
- Bungarotoxins binds to [NACHRALPHA1 protein co-treated with CHRNB4 protein] (PMID 10728888)
- Bungarotoxins binds to [NACHRALPHA3 protein co-treated with CHRNB4 protein] (PMID 10728888)
- Bungarotoxins binds to [NACHRALPHA3 protein co-treated with CHRND protein] (PMID 10728888)
- Bungarotoxins binds to [NACHRALPHA3 protein co-treated with CHRNG protein] (PMID 10728888)
- Bungarotoxins inhibits the reaction [Nicotine results in increased phosphorylation of JAK2 protein] (PMID 34153408)
- Bungarotoxins inhibits the reaction [Nicotine results in increased phosphorylation of STAT3 protein] (PMID 34153408)

Effects on cell and tissue processes:
- Bungarotoxins inhibits the reaction [Nicotine inhibits the reaction [Tunicamycin results in increased apoptotic process]], in PC12 Cells (PMID 15488331)
- Bungarotoxins inhibits the reaction [Acetylcholine results in increased positive regulation of monoatomic ion transmembrane transport], in Ganglia, Spinal, Neurons, Cells, Cultured (PMID 11600638)
- Bungarotoxins inhibits the reaction [Choline results in increased positive regulation of monoatomic ion transmembrane transport], in Ganglia, Spinal, Neurons, Cells, Cultured (PMID 11600638)
- [Bungarotoxins results in decreased activity of CHRNA7 protein] inhibits the reaction [Acetylcholine results in increased positive regulation of monoatomic ion transmembrane transport], in Ganglia, Spinal, Neurons, Cells, Cultured (PMID 11600638)
- [Bungarotoxins results in decreased activity of CHRNA7 protein] inhibits the reaction [Choline results in increased positive regulation of monoatomic ion transmembrane transport], in Ganglia, Spinal, Neurons, Cells, Cultured (PMID 11600638)
